Glycolysis in Shigella flexneri

Class: Carbohydrate degradation

Sub-pathway: D-glyceraldehyde 3-phosphate and glycerone phosphate from D-glucose
Step 2 of 4: Glucose-6-phosphate isomerase, gene pgi (SF4180), UniProt Q83IN9, EC 5.3.1.9
  alpha-D-glucose 6-phosphate = beta-D-fructose 6-phosphate [RHEA:11816]
  Location: Cytoplasm
  Function: Catalyzes the reversible isomerization of glucose-6-phosphate to fructose-6-phosphate.
  Evidence for the pathway: by sequence model
Step 3 of 4: ATP-dependent 6-phosphofructokinase isozyme 1, gene pfkA (SF3994), UniProt P0A798, EC 2.7.1.11
  beta-D-fructose 6-phosphate + ATP = beta-D-fructose 1,6-bisphosphate + ADP + H(+) [RHEA:16109]
  Cofactors: Mg(2+)
  Regulation: Allosterically activated by ADP and other diphosphonucleosides, and allosterically inhibited by phosphoenolpyruvate.
  Location: Cytoplasm
  Evidence for the pathway: by sequence model
Step 4 of 4: Fructose-bisphosphate aldolase class 2, gene fbaA (SF2910), UniProt P0AB73, EC 4.1.2.13
  beta-D-fructose 1,6-bisphosphate = D-glyceraldehyde 3-phosphate + dihydroxyacetone phosphate [RHEA:14729]
  Cofactors: Zn(2+)

Sub-pathway: D-glyceraldehyde 3-phosphate from glycerone phosphate
Step 1 of 1: Triosephosphate isomerase, gene tpiA (SF3997), UniProt P0A861, EC 5.3.1.1
  D-glyceraldehyde 3-phosphate = dihydroxyacetone phosphate [RHEA:18585]
  Location: Cytoplasm
  Function: Involved in the gluconeogenesis. Catalyzes stereospecifically the conversion of dihydroxyacetone phosphate (DHAP) to D-glyceraldehyde-3-phosphate (G3P).
  Evidence for the pathway: by sequence model

Sub-pathway: pyruvate from D-glyceraldehyde 3-phosphate
Step 1 of 5: Glyceraldehyde-3-phosphate dehydrogenase, gene gapA (SF1444), UniProt P0A9B5, EC 1.2.1.12
  D-glyceraldehyde 3-phosphate + phosphate + NAD(+) = (2R)-3-phospho-glyceroyl phosphate + NADH + H(+) [RHEA:10300]
  Location: Cytoplasm
  Function: Catalyzes the oxidative phosphorylation of glyceraldehyde 3-phosphate (G3P) to 1,3-bisphosphoglycerate (BPG) using the cofactor NAD. The first reaction step involves the formation of a hemiacetal intermediate between G3P and a cysteine residue, and this hemiacetal intermediate is then oxidized to a thioester, with concomitant reduction of NAD to NADH. The reduced NADH is then exchanged with the second NAD, and the thioester is attacked by a nucleophilic inorganic phosphate to produce BPG.
  Evidence for the pathway: curator inference
Step 2 of 5: Phosphoglycerate kinase, gene pgk (SF2911), UniProt P0A7A1, EC 2.7.2.3
  (2R)-3-phosphoglycerate + ATP = (2R)-3-phospho-glyceroyl phosphate + ADP [RHEA:14801]
  Location: Cytoplasm
Step 3 of 5: 2,3-bisphosphoglycerate-dependent phosphoglycerate mutase, gene gpmA (SF0549), UniProt P62710, EC 5.4.2.11
  (2R)-2-phosphoglycerate = (2R)-3-phosphoglycerate [RHEA:15901]
  Evidence for the pathway: by sequence model
Step 3 of 5: Probable phosphoglycerate mutase GpmB, gene gpmB (SF4427), UniProt P0A7A4, EC 5.4.2.-
  (2R)-2-phosphoglycerate = (2R)-3-phosphoglycerate [RHEA:15901]
  Evidence for the pathway: by sequence model
Step 3 of 5: 2,3-bisphosphoglycerate-independent phosphoglycerate mutase, gene gpmI (SF3651), UniProt P59176, EC 5.4.2.12
  (2R)-2-phosphoglycerate = (2R)-3-phosphoglycerate [RHEA:15901]
  Cofactors: Mn(2+)
  Function: Catalyzes the interconversion of 2-phosphoglycerate and 3-phosphoglycerate.
  Evidence for the pathway: by sequence model
Step 4 of 5: Enolase, gene eno (SF2794), UniProt P0A6Q2, EC 4.2.1.11
  (2R)-2-phosphoglycerate = phosphoenolpyruvate + H2O [RHEA:10164]
  Cofactors: Mg(2+)
  Location: Cytoplasm. Secreted. Cell surface
  Evidence for the pathway: by sequence model
